Organism: Arabidopsis thaliana

Receptors in cell-cell communication lists:
1. AKINBETA1: listed by PlantPhoneDB; from STRING
2. PDLP1 (Plasmodesmata-located protein 1): listed by PlantPhoneDB; from BIOGRID

Ligand: BXL1
Protein name: Beta-D-xylosidase 1